Reaction: H+ + NADPH + O2 + 2-Amino-6-methyldipyrido[1,2-a:3',2'-d]imidazole <-> H2O + NADP+ + 2-Hydroxyamino-6-methyldipyrido[1,2-a:3',2'-d]imidazole (SABIO-RK)
MetaNetX Reaction: MNXR131972

Homo sapiens: unspecific monooxygenase (EC 1.14.14.1), CYP1A2 (P05177). Source: Functional characterization of four allelic variants of human cytochrome P450 1A2 (PMID 14725854).
  - 2-Amino-6-methyldipyrido[1,2-a:3',2'-d]imidazole + NADPH + O2 + H+ => H2O + NADP+ + 2-Hydroxyamino-6-methyldipyrido[1,2-a:3',2'-d]imidazole; recombinant; pH 7.4, 37 °C; concentration(unknown compound) 1e-07 M, kcat/Km(2-Amino-6-methyldipyrido[1,2-a:3',2'-d]imidazole) 2e+04 M^-1 s^-1, kcat 0.08333 ± 0.003333 s^-1, Km(2-Amino-6-methyldipyrido[1,2-a:3',2'-d]imidazole) 4e-06 ± 1e-06 M
  - O2 + NADPH + H+ + 2-Amino-6-methyldipyrido[1,2-a:3',2'-d]imidazole => 2-Hydroxyamino-6-methyldipyrido[1,2-a:3',2'-d]imidazole + NADP+ + H2O
  - O2 + NADPH + 2-Amino-6-methyldipyrido[1,2-a:3',2'-d]imidazole + H+ => 2-Hydroxyamino-6-methyldipyrido[1,2-a:3',2'-d]imidazole + NADP+ + H2O